PSMD5: innate immunity interactions
Curated in InnateDB. Organism: Homo sapiens.

- ELAVL1 interacts with PSMD5 (physical association; PSMD5 rna). anti bait coimmunoprecipitation, epithelial cell, cervical cancer cell line, PMID 19322201